FYCO1
Organism: Homo sapiens
Identifier: Q9BQS8
Protein name: FYVE and coiled-coil domain-containing protein 1

Regulation collected from pathway and interaction resources:
1. FYCO1 (FYVE and coiled-coil domain-containing protein 1) activates FYCO1 [HINT, InnateDB, SPIKE; PMID 20100911, 20562859]
2. ATM (Serine-protein kinase ATM) acts on FYCO1 [SPIKE; PMID 17525332]
3. KLC2 (Kinesin light chain 2) activates FYCO1 [DIP, SIGNOR; PMID 25855459]
4. RAB7A (Ras-related protein Rab-7a) activates FYCO1 [ARN, SPIKE; PMID 20100911]
5. Signalling regulators without a cited paper, each acts on FYCO1: STK40 [PhosphoPoint]
6. AR (Androgen receptor) regulates transcription of FYCO1 [HTRIdb; PMID 20610535]
7. E2F4 (Transcription factor E2F4) regulates transcription of FYCO1 [HTRIdb; PMID 17531812]
8. FOXP3 (Forkhead box protein P3) regulates transcription of FYCO1 [HTRIdb; PMID 20554955]
9. hsa-miR-373-3p targets the mRNA of FYCO1 [miRecords, ncRDeathDB; PMID 15685193, 22135297]
10. hsa-miR-130b* targets the mRNA of FYCO1 [ncRDeathDB; PMID 22135297]
11. hsa-miR-130b-3p targets the mRNA of FYCO1 [ncRDeathDB; PMID 22135297]
12. hsa-miR-17-5p targets the mRNA of FYCO1 [miRTarBase; PMID 38482429]
13. hsa-miR-373* targets the mRNA of FYCO1 [ncRDeathDB; PMID 22135297]
14. hsa-miR-378;hsa-miR-378* targets the mRNA of FYCO1 [ncRDeathDB; PMID 23622248]
15. hsa-miR-378a-3p targets the mRNA of FYCO1 [ncRDeathDB; PMID 23622248]
16. hsa-miR-484 targets the mRNA of FYCO1 [ncRDeathDB; PMID 23622248]
17. hsa-miR-615-3p targets the mRNA of FYCO1 [ncRDeathDB; PMID 23622248]
18. hsa-miR-615-5p targets the mRNA of FYCO1 [ncRDeathDB; PMID 23622248]
19. hsa-miR-93 targets the mRNA of FYCO1 [ncRDeathDB; PMID 22135297]
20. hsa-miR-93-3p targets the mRNA of FYCO1 [ncRDeathDB; PMID 22135297]
21. Binding partners, no direction known: KIF23 [SPIKE; PMID 20562859]; KIF5B [HINT, IntAct, SPIKE; PMID 20562859, 25855459]; MAP1LC3C [ELM, HINT; PMID 27246247, 20562859, 31857374]

Intercellular roles and location: intracellular